Relations of Homo sapiens dolichyl beta-D-glucosyl phosphate in Recon X, through Pathway Commons
These relations were computed from reaction records, so a cited paper may support only one of the underlying steps.

dolichyl beta-D-glucosyl phosphate is produced from UDP-D-glucose(2-) [PMID 8280060, 10359825]; dolichyl phosphate(2-) [PMID 8280060, 10359825].
dolichyl beta-D-glucosyl phosphate is used to produce D-glucopyranose [PMID 12137737]; dolichyl phosphate(2-) [PMID 9597543, 10359825, 10694380, 12137737, 12913004, 15235028 and 3 more].
dolichyl beta-D-glucosyl phosphate reacts with alpha-D-glucosyl-(alpha-D-mannosyl)8-beta-D-mannosyldiacetylchitobiosyldiphosphodolichol.